MNXR169478: reaction in the MetaNetX namespace

Reaction: 2 reduced [adrenodoxin] (MNXM1091352) + all-trans-retinol (MNXM1363773) + O2 (MNXM735438) = 2 oxidized [adrenodoxin] (MNXM1091353) + all-trans-4-hydroxyretinol (MNXM730551) + H2O (WATER)
Not balanced or not checked.

The same reaction in each source database:
- Rhea 50300: all-trans-retinol + 2 reduced [adrenodoxin] + O2 + 2 H(+) = all-trans-4-hydroxyretinol + 2 oxidized [adrenodoxin] + H2O
